Organism: Escherichia coli
Source: CollecTF

Activated targets (2):
Operon D616_p58022 to D616_p58023
  - D616_p58022: site TAACAAGCCATGAAAA at NC_019062.1:10990-11005, Beta-gal reporter assay, EMSA, PSSM site search, PMID 21778209
  - D616_p58023

Regulon: IHF regulon
Regulator gene: P0A6X7, integration host factor subunit alpha
